PRKAA1 (Homo sapiens): relations recorded in Comparative Toxicogenomics Database
Pathway Commons computed the links between genes from records about chemicals. Many just mean that two genes share a chemical or a treatment in the cited papers.

PRKAA1 catalyses a step that follows the step catalysed by TBC1D1 [PMID 18931681, 31040181].
PRKAA1 catalyses a step that precedes the step catalysed by AGT [PMID 17666345, 20580385]; IFNG [PMID 20580385, 28242320, 34352350]; IL1B [PMID 16380484, 17916771, 19442239, 21145922]; INS [PMID 20580385, 20960276, 26364587]; MPO [PMID 20580385, 34085520]; NOS3 [PMID 20562903, 20580385]; TNF [PMID 20580385, 32613688].
PRKAA1 changes the state of ACACA [PMID 11052978, 14985505, 15024086, 15107497, 15371448, 15383373 and 122 more]; ATP5PF [PMID 15949477, 16380484, 17916771, 19442239, 21145922]; BCL2 [PMID 16380484, 17136320, 17916771, 19442239, 21145922]; BID [PMID 15126337, 16380484, 17916771, 19442239, 19464277, 20580385 and 2 more]; CACNA1C [PMID 25575725]; CASP3 [PMID 10222263, 15126337, 16380484, 17916771, 19442239, 19464277 and 4 more]; CASP7 [PMID 10222263, 20580385]; CCL5 [PMID 13678430, 20580385]; CREB1 [PMID 25575725]; CXCL10 [PMID 13678430, 20580385]; CYCS [PMID 10222263, 10356289, 10358093, 20580385]; GSK3B [PMID 33812996]; GUCY1A1 [PMID 20580385]; GUCY1B1 [PMID 20580385]; HDAC5 [PMID 11081517, 15728188, 16584705, 16980613, 18184930, 18332134 and 32 more]; HPRT1 [PMID 20580385, 22303861, 28454271]; IDO1 [PMID 16834326, 20580385]; IFNG [PMID 13678430, 20580385]; IL10 [PMID 13678430, 20580385]; IL18 [PMID 35331853]; IL1B [PMID 35331853]; IL2 [PMID 16380484, 17916771, 19442239, 21145922, 22429591]; IL5 [PMID 13678430, 20580385]; MAP1LC3B [PMID 31900833]; MAPK7 [PMID 26443543].
PRKAA1 changes the state of MMP2 [PMID 11929863, 16380484, 17561096, 17916771, 19442239, 21145922]; MT1A [PMID 10548558, 20580385]; MTOR [PMID 18439900, 19928762, 21460621, 23295650]; NOS2 [PMID 21145922]; PARP1 [PMID 10811113, 15126337, 16024610, 16380484, 17916771, 19442239 and 8 more]; PRNP [PMID 16380484, 17916771, 19442239, 19697239, 21145922]; PTK2 [PMID 9388267, 9706149, 9755104, 10811113, 10828028, 12606818 and 16 more]; RPS6; RPTOR [PMID 18220336, 18439900, 18669648, 18722121, 19276368, 19369195 and 49 more]; TK1 [PMID 20580385, 22303861, 28454271]; TNF [PMID 13678430, 20580385]; TP53 [PMID 8327466, 9733514, 9733515, 9843217, 9925639, 10202145 and 134 more]; VEGFA [PMID 16678800].
PRKAA1 controls consumption of ethanol [PMID 17916771, 19442239, 20580385, 21145922]; hexadecanoic acid [PMID 31040181].
PRKAA1 controls expression of ABCB1 [PMID 21054339]; ATG5 [PMID 24582693]; CASP1 [PMID 28964808]; CDKN1B [PMID 26643070]; CYP4F2 [PMID 21205922]; FOXP3 [PMID 31900833]; HIF1A [PMID 16678800]; HMOX1 [PMID 25575725]; IL18 [PMID 28964808]; IL1B [PMID 28964808]; IRAK4 [PMID 28964808]; NR0B2 [PMID 26044878]; PPARG [PMID 27688165]; PPARGC1A [PMID 16380484, 24428821]; RELA [PMID 21054339]; RPS6 [PMID 26643070]; SOD2 [PMID 16380484, 25575725]; SQSTM1 [PMID 31900833]; TET2 [PMID 31900833]; TNF [PMID 28964808]; VEGFA [PMID 16678800].
PRKAA1 controls production of O-palmitoylcarnitine [PMID 31040181]; nitric oxide [PMID 20580385]; reactive oxygen species [PMID 16380484, 17916771, 19442239, 21145922].
PRKAA1 has its expression controlled by CES1 [PMID 25743752]; TGFB1; TNF [PMID 30547786].
PRKAA1 has its state changed by AQP7 [PMID 11972053, 32406909]; AQP9 [PMID 11972053, 19341753, 32406909]; AS3MT [PMID 28537708, 32406909]; CTSL [PMID 23968587, 32406909]; EVA1A [PMID 36078115]; GSTO1 [PMID 16930657, 32406909]; IL6; OGA; PKM [PMID 18482975]; PNP [PMID 12928150, 19248796, 32406909]; SIRT1 [PMID 18482975]; SLCO1B1 [PMID 16479312, 32406909].
PRKAA1 is affected by (+)-Tetrandrine [PMID 30123091]; (+)-taxifolin [PMID 23691032]; (-)-matairesinol [PMID 23691032]; 1-nitropyrene [PMID 19041380]; 17beta-estradiol [PMID 23373633]; 2,2',4,4'-Tetrabromodiphenyl ether [PMID 31675489]; 2,3,7,8-tetrachlorodibenzodioxine [PMID 36534932]; 2,4,6-tribromophenol [PMID 31675489]; 2,4-dibromophenyl 2,4,6-tribromophenyl ether [PMID 31675489]; 3,3',5,5'-tetrabromobisphenol A [PMID 31675489]; 4,4'-sulfonyldiphenol [PMID 34186270]; AICA ribonucleotide [PMID 16020477, 16837613, 16873680, 19293639, 23266269, 24465016 and 2 more]; Alisol B [PMID 20197400]; Arctiin [PMID 23691032]; Bisphenol B [PMID 34186270]; Copper [PMID 30911355]; FR900359 [PMID 37730182]; Glucose [PMID 16873680, 18482975, 19052259, 31225620]; N-acetyl-L-cysteine [PMID 19293639, 20083342, 21195169, 24386346, 24535669, 31900833 and 1 more]; N-methyl-4-phenylpyridinium [PMID 36078115]; Pachymic acid [PMID 35524978]; Resveratrol [PMID 16873680, 17438283, 17464184, 20080969, 25761413, 26443543]; SB 203580 [PMID 24535669]; SB-202190 [PMID 31900833]; Schizandrin A [PMID 23691032].
PRKAA1 is affected by acadesine [PMID 22815988, 33676887, 36044967, 37121296]; acetylsalicylic acid [PMID 25743752]; amiodarone [PMID 23912912]; apigenin [PMID 16873680]; aristolochic acid A [PMID 32119997]; arsenite(3-) [PMID 32406909]; atorvastatin [PMID 33073877]; bafilomycin A1 [PMID 37481222]; benzo[a]pyrene [PMID 30157460]; benzo[a]pyrene diol epoxide I [PMID 19150397]; bisphenol A [PMID 31675489, 34186270, 36232920, 37567409]; bortezomib [PMID 37481222]; cadmium dichloride [PMID 21195169]; caffeine [PMID 35688186]; cannabidiol [PMID 30096889]; capsaicin [PMID 19723084, 36044967]; celecoxib [PMID 19293639]; chelator [PMID 30911355]; cilostazol [PMID 35920412]; cisplatin [PMID 19561079, 27594783]; cobalt dichloride [PMID 16678800, 24386346]; copper(II) sulfate [PMID 19549813]; coumarin [PMID 35688186]; crocidolite asbestos [PMID 17331233]; curcumin [PMID 18790744].
PRKAA1 is affected by cylindrospermopsin [PMID 24921660]; decabromodiphenyl ether [PMID 31675489]; dorsomorphin [PMID 19293639, 19625624, 20696287, 31900833, 35524978, 36044967 and 2 more]; doxorubicin [PMID 29803840]; enzyme inhibitor [PMID 23301498]; formaldehyde [PMID 20655997, 23649840]; geldanamycin [PMID 37481222]; genistein [PMID 19723084]; geraniol [PMID 30141137]; ginsenoside Re [PMID 21971952]; ginsenoside Rg1 [PMID 24386346]; gramine [PMID 23691032]; hexadecanoic acid [PMID 30547786]; hydrogen peroxide [PMID 15297373, 18951874]; irinotecan [PMID 18927307]; ivermectin [PMID 32959892]; kaempferol [PMID 37308028]; lipopolysaccharide [PMID 24465016, 35331853]; luteolin [PMID 37308028]; meloxicam [PMID 35920412]; metformin [PMID 16760380, 16873680, 19052259, 19594306, 21186350, 22815988 and 4 more]; nickel atom [PMID 25583101]; nicotinamide [PMID 18482975]; oleic acid [PMID 30547786]; orotic acid [PMID 25601987].
PRKAA1 is affected by paracetamol [PMID 21420995]; pentanal [PMID 26079696]; phenobarbital [PMID 22815988]; pravastatin [PMID 33073877]; pterostilbene [PMID 26443543]; puerarin [PMID 35331853]; quercetin [PMID 19293639, 20083342, 24343960, 24465016, 24535669]; reactive oxygen species [PMID 19442239]; rotenone [PMID 17651460, 30141137]; sodium arsenite [PMID 16678800, 30123091, 30528433]; solasodine [PMID 37121296]; syringin [PMID 23691032]; testosterone [PMID 21632903]; theophylline [PMID 18951874].
PRKAA1 is in a complex with G3BP1.